Text mining of the figure suggests these Homo sapiens genes: DAAM1, RHOA, CDC42

Caption: Non-canonical/β-catenin-independent Wnt signaling pathways. (A) Wnt/Ca2+signaling. A Wnt ligand interaction with Fzd and the non-canonical coreceptors ROR1/2 activates Dvl which activates PLC, leading to production of IP3 and opening of cytosolic Ca2+ stores. CAMKII, CaN, and PKC are activated by the increased cytosolic Ca2+ levels. CaN dephosphorylates NFAT leading to its nuclear translocation and expression of NFAT target genes. PKC crosstalks with Wnt/PCP signaling. (B) Wnt/planar cell polarity signaling. Interaction of Wnt and respective receptor/coreceptor leads to cytoskeletal reorganization through G-protein activation of Ras-JNK signaling, Dvl-DAAM1 association and Rho activation, and Dvl activation of PI3K and Akt. This pathway is transcription-independent.
Paper: Bacterial Manipulation of Wnt Signaling: A Host-Pathogen Tug-of-Wnt. Madison R. Rogan, et al. Front Immunol. 2019;10:2390. PMC6811524, Figure 2
Pathway figure: Non-canonical/Beta-catenin-independent Wnt signaling pathways
